C1b-C1c:*-C1c:C6a+N1a-C6a+N1a
KEGG reaction class RC00312 (atom-type changes at the reaction centre, the different atoms and the matched atoms)

Substrate-product pairs:
  Glycine / L-Threonine
  Glycine / D-Threonine
  Glycine / (3S)-3-Hydroxy-N6,N6,N6-trimethyl-L-lysine
  Glycine / L-threo-3-Phenylserine
  Glycine / erythro-3-Hydroxy-Ls-aspartate
  Glycine / L-Allothreonine
  Glycine / D-Allothreonine
  Glycine / threo-3-Hydroxy-D-aspartate
  Glycine / D-erythro-3-Hydroxyaspartate

Reactions:
  erythro-3-Hydroxy-Ls-aspartate <=> Glycine + Glyoxylate (R00478)
  L-Threonine <=> Glycine + Acetaldehyde (R00751)
  L-threo-3-Phenylserine <=> Glycine + Benzaldehyde (R01766)
  4-Trimethylammoniobutanal + Glycine <=> (3S)-3-Hydroxy-N6,N6,N6-trimethyl-L-lysine (R03284)
  L-Allothreonine <=> Glycine + Acetaldehyde (R06171)
  D-Threonine <=> Glycine + Acetaldehyde (R08195)
  D-Allothreonine <=> Glycine + Acetaldehyde (R08196)
  threo-3-Hydroxy-D-aspartate <=> Glycine + Glyoxylate (R09717)
  D-erythro-3-Hydroxyaspartate <=> Glycine + Glyoxylate (R09718)

Pathways:
  Glycine, serine and threonine metabolism (rn00260)
  Lysine degradation (rn00310)
  D-Amino acid metabolism (rn00470)
  Glyoxylate and dicarboxylate metabolism (rn00630)
  Metabolic pathways (rn01100)
  Biosynthesis of secondary metabolites (rn01110)
  Microbial metabolism in diverse environments (rn01120)
  Biosynthesis of amino acids (rn01230)

Orthologs:
  threonine aldolase [EC:4.1.2.48] (K01620)
  3-hydroxy-D-aspartate aldolase [EC:4.1.3.41] (K18425)
  D-threonine aldolase [EC:4.1.2.42] (K19967)
  L-allo-threonine aldolase [EC:4.1.2.49] (K20801)
